Pathway figure: Sleep and Diet: Mounting Evidence of a Cyclical Relationship
Paper: Sleep and Diet: Mounting Evidence of a Cyclical Relationship. Faris M. Zuraikat, et al. Annu Rev Nutr. ;41:309-332. PMC8511346, F1
Possible Homo sapiens genes, matched automatically to the figure's text: TPH2, TPH1, AANAT

Caption: The cyclical nature of the sleep–diet relationship. (a) Mechanisms by which sleep influences food selection and energy intake. Poor sleep increases sensitivity to food reward and may alter taste sensitivity or perception as well as release of appetite-regulating hormones, leading to selection of energy-dense foods and increased snacking. (b) Pathway by which a healthful diet rich in food sources of tryptophan, serotonin, or melatonin leads to good-quality sleep. The correct functioning of the sleep–wake cycle is promoted by melatonin, exclusively synthesized from dietary tryptophan, via serotonin, obtained from ingested foods. Melatonin is synthesized enzymatically by the sequential actions of four enzymes (TPH1/2, 5-HTP decarboxylase, AANAT, HIOMT) and requires Mg and B vitamins as cofactors. Abbreviations: AANAT, arylalkylamine N-acetyltransferase; HIOMT, hydroxyindole-O-methyltransferase; 5-HTP, 5-hydroxytryptophan; Mg, magnesium; NAS, N-acetylserotonin; TPH1/2, tryptophan hydroxylase.
